Caption: Overview of cellular signaling mediated by 4E-BP1 (4E binding protein 1). The 4E-BP1 protein is encoded by the gene EIF4EBP1 (eukaryotic translation initiation factor 4EBP1). 4E-BP1 directly interacts with the eukaryotic translation factor 4E (4E), which prevents completion of a multisubunit scaffold that aids in the recruitment of 40S ribosomal subunits to the 5’ end of mRNA. In response to mTOR (mammalian target of rapamycin) signaling following activation of the PI3K pathway (phosphoinositide 3-kinase)/AKT pathway, the mTORC1 complex will phosphorylate 4E-BP1. The enables the release of 4E, which is now free to complete the multisubunit scaffold necessary to activate cap-dependent translation of mRNA. Ultimately, this facilitates a broad range of downstream effects resulting in cell cycling and tumorigenesis.
Paper: High EIF4EBP1 expression reflects mTOR pathway activity and cancer cell proliferation and is a biomarker for poor breast cancer prognosis. Erek D Nelson, et al. Am J Cancer Res. 2024;14(1):227-242. PMC10839327, F1
Pathway figure: High EIF4EBP1 expression reflects mTOR pathway activity and cancer cell proliferation and is a biomarker for poor breast cancer prognosis
